MNXR184200: reaction in the MetaNetX namespace

Reaction: S-adenosyl-L-homocysteine (MNXM1102167) = S-adenosyl-L-methionine (MNXM1363767) + 2-methyl-6-phytyl-1,4-benzene-1,4-diol (MNXM1369058)
Not balanced or not checked.

The same reaction in each source database:
- ModelSEED rxn41701: S-Adenosyl-L-methionine + 2-Methyl-6-phytylquinol = S-Adenosyl-homocysteine + H+
